L-isoleucine biosynthesis in Acidothermus cellulolyticus (strain ATCC 43068 / DSM 8971 / 11B)

Class: Amino-acid biosynthesis

Sub-pathway: L-isoleucine from 2-oxobutanoate
Step 3 of 4: Dihydroxy-acid dehydratase, gene ilvD (Acel_0705), UniProt A0LSR8, EC 4.2.1.9
  (2R)-2,3-dihydroxy-3-methylbutanoate => 3-methyl-2-oxobutanoate + H2O [RHEA:24809]
  (2R,3R)-2,3-dihydroxy-3-methylpentanoate => (S)-3-methyl-2-oxopentanoate + H2O [RHEA:27694]
  Cofactors: [2Fe-2S] cluster, Mg(2+)
  Evidence for the pathway: by sequence model
